thymidine 5'-diphosphate
Homo sapiens, Comparative Toxicogenomics Database, MeSH C027923

Thymidine 5'-diphosphate binds to protein:
- GALE (PMID 25526675)

Interactions in context:
- [thymidine 5'-diphosphate co-treated with NAD] binds to UXS1 protein (PMID 25526675)
